Organism: Yersinia pestis (strain Pestoides F)

Member: Bifunctional protein FolD, gene folD (YPDSF_2708), UniProt A4TP60, EC 1.5.1.5, 3.5.4.9
  (6R)-5,10-methylene-5,6,7,8-tetrahydrofolate + NADP(+) = (6R)-5,10-methenyltetrahydrofolate + NADPH [RHEA:22812]
  (6R)-5,10-methenyltetrahydrofolate + H2O = (6R)-10-formyltetrahydrofolate + H(+) [RHEA:23700]
  Function: Catalyzes the oxidation of 5,10-methylenetetrahydrofolate to 5,10-methenyltetrahydrofolate and then the hydrolysis of 5,10-methenyltetrahydrofolate to 10-formyltetrahydrofolate.
  Evidence for the pathway: by sequence model
Member: Serine hydroxymethyltransferase, gene glyA (YPDSF_2251), UniProt A4TMW4, EC 2.1.2.1
  (6R)-5,10-methylene-5,6,7,8-tetrahydrofolate + glycine + H2O = (6S)-5,6,7,8-tetrahydrofolate + L-serine [RHEA:15481]
  Cofactors: pyridoxal 5'-phosphate
  Location: Cytoplasm
  Function: Catalyzes the reversible interconversion of serine and glycine with tetrahydrofolate (THF) serving as the one-carbon carrier. This reaction serves as the major source of one-carbon groups required for the biosynthesis of purines, thymidylate, methionine, and other important biomolecules. Also exhibits THF-independent aldolase activity toward beta-hydroxyamino acids, producing glycine and aldehydes, via a retro-aldol mechanism.
  Evidence for the pathway: by sequence model

Pathway: tetrahydrofolate interconversion (one-carbon metabolism) in Yersinia pestis (strain Pestoides F).
